Organism: Theileria parva Muguga
Source: Library of Apicomplexan Metabolic Pathways (LAMP)

Enzymes:
- Glycine dehydrogenase; EC Number: 1.4.4.2; Gene id: Missing in annotation
- Dihydrolipoyl dehydrogenase; EC Number: 1.8.1.4; Gene id: TP03_0227
- Serine hydroxymethyltransferase; EC Number: 2.1.2.1; Gene id: TP01_0390
- Aminomethyltransferase; EC Number: 2.1.2.10; Gene id: TP01_0480
- Aminomethyltransferase; EC Number: 2.1.2.10; Gene id: TP01_0521
- Serine-tRNA ligase; EC Number: 6.1.1.11; Gene id: TP01_0161
- Glycine-tRNA ligase; EC Number: 6.1.1.14; Gene id: TP01_0460
- other listed genes: TP01_1246, TP04_0933, TP04_0941
- other listed genes: TP05_0049
- other listed genes: TP03_0941, TP03_0942, TP04_0932
- other listed genes: TP04_0935, TP05_0057, TP05_0062

Pathway name: Glycine and serine metabolism

Coccidians such as Toxoplasma gondii and Neospora caninum possess the ability to synthesise glycine, serine and cysteine, whereas Plasmodium, Cryptosporidium and Piroplasma can only synthesise glycine de novo and salvage serine and cysteine from hosts [1]. Piroplasma possess the glycine cleavage system present in Toxoplasma, Neospora and Plasmodium species and absent in Cryptosporidium species.
List of genes annotated as tRNA-Gly in T. parva genome
List of genes annotated as tRNA-Ser in T. parva genome

Sources and fates of metabolites:
- substrate Tetrahydrofolate, from Recycling of folate
- product 5,10-methylene tetrahydrofolate, used in Recycling of folate
